MNXR136567: dihydrodipicolinate reductase

Reaction: NADP(+) (MNXM5) + L-1-piperideine-6-carboxylate (MNXM748) = NADPH (MNXM738702) + (S)-2,3-dihydrodipicolinate (MNXM807)
Not balanced or not checked.

The same reaction in each source database:
- ModelSEED rxn11223 (dihydrodipicolinate reductase; rll_108): NADPH + H+ + Dihydrodipicolinate = NADP + delta1-Piperideine-6-L-carboxylate
